Nucleotide sugar metabolism in Acinetobacter baumannii AB0057
Subsystem of Curated model of A. baumannii AB0057 (BioModels MODEL2406250011), a genome-scale metabolic model of Acinetobacter baumannii AB0057. It holds 2 reactions and 1 gene.

- dTTP + D-Glucose 1-phosphate + proton → dTDP-glucose(2-) + Diphosphate in the cytoplasm. Glucose-1-phosphate thymidylyltransferase (EC 2.7.7.24), encoded by g.1744.peg.785.
- dTDP-glucose(2-) → dTDP-4-dehydro-6-deoxy-alpha-D-glucose(2-) + Water in the cytoplasm. DTDPglucose 4,6-dehydratase (EC 4.2.1.46), encoded by unknown gene.